Organism: Homo sapiens
Modification: phosphorylation

Substrates and sites (the sources may list a subunit or partner of the modifying enzyme):
1. GLI1: Ser201 [PhosphoSite]; Ser204 [PhosphoSite, Sparser; PMID 29662197]; Ser243 [PhosphoSite]; Ser968 [PhosphoSite]; Thr1074 [PhosphoSite]; Ser1078 [PhosphoSite]
2. IKBKB: Ser177 [NCI-PID, REACH, SIGNOR; PMID 14636585, 15218148, 16267042, 9346241, 9819420]; Ser181 [NCI-PID, REACH, SIGNOR; PMID 14636585, 15218148, 16267042, 9346241, 9819420]
3. MAP2K3: Ser218 [KEA, PhosphoSite, SIGNOR; PMID 11971971, 9162092]; Thr222 [KEA; PMID 7839144]
4. [this protein]: Ser526 [HPRD, KEA, SIGNOR; PMID 16407301]; Ser557 [HPRD, KEA, PhosphoSite; PMID 16407301]
5. RCAN1: Ser163 [HPRD, PhosphoSite, phosphoELM]; Ser167 [HPRD, PhosphoSite, SIGNOR, phosphoELM; PMID 12809556, 16126726]
6. RIPK4: Thr184 [KEA; PMID 12676934]
7. SQSTM1: Thr269 [REACH, SIGNOR, Sparser; PMID 26279575, 32708719]; Ser272 [REACH, SIGNOR, Sparser; PMID 26279575, 32708719]

Enzyme: MAP3K3
Protein name: Mitogen-activated protein kinase kinase kinase 3